Model depicting the pathway of TGFBeta-mediated Bim regulation and apoptosis
Transforming growth factor β (TGFβ)-induced apoptosis. Sneha Ramesh, et al. Cell Cycle. ;8(1):11-17. PMC3191464, F2

A model depicting the pathway of TGFβ-mediated Bim regulation and apoptosis. TGFβ binding to its receptor complex leads to activation of Smad3, which translocates to the nucleus and induces transcription of the immediate early gene MKP2 (rapid induction). MKP2 protein dephosphorylates and inactivates Erk1/2, which prevents phosphorylation-dependent ubiquitination and degradation of Bim. Bim interacts with pro-survival Bcl-2 family members (i.e., Mcl-1 and Bcl-xL) allowing effectors such as Bax and Bak to mediate MOMP and apoptosis. In addition, transcriptional induction of Bim, in response to prolonged TGFβ treatment, is achieved by Runx1 and FOXO3 (sustained induction). Survival factors on the other hand, activate Erk1/2 through the Raf/MEK pathway, which in turn phosphorylates Bim, releases it from its binding partners, and targets it for degradation.

Automatic matches of the figure's words to Homo sapiens gene names (unchecked): SMAD3, SMAD4, RUNX1, FOXO3
